Ketorolac Tromethamine
organism not stated, Comparative Toxicogenomics Database, MeSH D020911

Ketorolac Tromethamine binds to protein:
- AANAT (PMID 37348669)
